Tdg: innate immunity interactions
Curated in InnateDB. Organism: Mus musculus.

- Tal1 interacts with Tdg (physical association; Tdg dna). chromatin immunoprecipitation assay, hematopoietic progenitor cell, hematopoietic cell line, PMID 19346495